A lipid-related gene of Macaca mulatta (LIPID MAPS Proteome Database).

KEGG pathways: Metabolic pathways; Steroid biosynthesis
GO function: UDP-N-acetylmuramate dehydrogenase activity (IEA); flavin adenine dinucleotide binding (IEA)
Domains: CO dehydrogenase flavoprotein-like, FAD-binding, subdomain 2; FAD linked oxidase, N-terminal; FAD-binding, type 2

Together, these records describe DHCR24, 24-dehydrocholesterol reductase (Macaca mulatta).